Pathway figure: Signal transduction of the putative truncated GnRH-II receptor in endometrial cancer (EC)
Paper: The Role of Gonadotropin-Releasing Hormone (GnRH) in Endometrial Cancer. Günter Emons, et al. Cells. 2021 Feb;10(2):292. PMC7912811, F2
Possible Homo sapiens genes, matched automatically to the figure's text: EGF, EGFR, VV, JUND

Caption: Signal transduction of the putative truncated GnRH-II receptor in endometrial cancer (EC). Binding of GnRH-II, GnRH-II agonists, and GnRH-I antagonists cause activation of PTP, leading to dephopsphorylation of activated EGF-R with the consequences described in . Binding of GnRH-II antagonists induce apoptosis through activation of p38, JNK, and the intrinsic apoptotic pathway. AP-1, activvator protein-1. Bax, B-cell lymphoma 2 (Bcl-2)-associated X protein. EGF, epidermal growth factor. EGF-R, EGF receptor. ERK1/2, p44/42 mitogen-activated protein (MAP) kinase. GDP, guanosindiphosphat. GnRH, gonadotropin releasing hormone. JNK, c-Jun N-terminale kinase. JunD, transcription factor JunD. P38, mitogen-activated protein kinase P38. PI3K, phosphoinositide 3-kinase. PTP, protein tyrosine phosphatase.
